Protein–protein interactions between 341 members of antimicrobial peptides in Trachinotus ovatus
Genome-Wide Identification of Trachinotus ovatus Antimicrobial Peptides and Their Immune Response against Two Pathogen Challenges. Yu Liang, et al. Mar Drugs. 2023 Oct;21(10):505. PMC10608450, F5

The protein–protein interactions between 341 members of antimicrobial peptides in Trachinotus ovatus. (A) A network of 341 AMP proteins with their parent and subordinate proteins. This figure was drawn via STRING 12.0 (https://STRING-db.org/, accessed on 25 September 2022). It has employed a confidence level of 0.40, derived from text mining, experimental data, databases, co-expression patterns, and neighborhood sources in lines of different colors. The same color within the circle indicates that these genes are enriched in the same KEGG pathway. (B) The interaction network of 341 AMP proteins distributed by DC value. This graph was analyzed by Cytoscape and visualized by Circos (default parameter selection). The colors range from dark red to light yellow, indicating DC values from high to low, and the green areas are selected HUB gene interaction maps. The abbreviation labels in the figure are supplemented in File S3.

Candidate Homo sapiens genes, from OCR of the figure and alias matching: ADK, NCAN, APP, CHGA, CALCB, CXCL14, PLA2G1B
